HNRNPH2 (Homo sapiens): relations recorded in Comparative Toxicogenomics Database
This database curates links between chemicals and genes. Its gene-to-gene pairs are inferred by rule, often only because both genes are linked to the same chemical, so the cited papers may not show a direct effect.

HNRNPH2 has its expression controlled by FGF2 [PMID 37664457].
HNRNPH2 has its state changed by OGA.
HNRNPH2 is affected by (+)-catechin [PMID 24763279]; 17beta-hydroxy-17-methylestra-4,9,11-trien-3-one [PMID 17152098]; 2,3,7,8-tetrachlorodibenzodioxine [PMID 19684285, 33387578]; 2-amino-14,16-dimethyloctadecan-3-ol [PMID 32044396]; 3,3',5,5'-tetrabromobisphenol A [PMID 31675489]; 4,4'-sulfonyldiphenol [PMID 34186270]; Arsenic Trioxide [PMID 20458559]; FR900359 [PMID 37730182]; Resveratrol [PMID 23557933]; all-trans-retinoic acid [PMID 17098229]; aristolochic acid A [PMID 33212167]; benzo[a]pyrene [PMID 27901495]; benzo[a]pyrene diol epoxide I [PMID 26238291]; bisphenol A [PMID 34186270, 37567409]; cadmium atom [PMID 17547211, 35301059]; cadmium dichloride [PMID 17547211]; caffeine [PMID 35688186]; chromium atom [PMID 17547211]; clozapine [PMID 36482696]; cobalt dichloride [PMID 19376846]; copper(II) oxide [PMID 22077320]; cycloheximide [PMID 19684285]; cyclosporin A [PMID 25562108]; doxorubicin [PMID 29803840]; enzyme inhibitor [PMID 23301498].
HNRNPH2 is affected by ivermectin [PMID 32959892]; kojic acid [PMID 16595896]; lead(0) [PMID 22313790]; phenol [PMID 17547211]; potassium dichromate [PMID 17547211]; resorcinol [PMID 22623647]; ribonucleotide; tamoxifen [PMID 17098229]; urethane [PMID 28818685].